Organism: Saccharomyces cerevisiae S288C
Assembly: Heterodimer

Components:
MND1 (Meiotic nuclear division protein 1, UniProt P53102), 1 copy
HOP2 (Homologous-pairing protein 2, UniProt P53187), 1 copy

Evidence: physical interaction evidence used in manual assertion (ECO:0000353); intact:EBI-996131
References: PMID 16675459, PMID 15249670

Complex: HOP2-MND1 recombination assembly factor complex
Complex Portal accession: CPX-1644
Also called: HOP2/MND1 complex; H2M1 complex

Recombinase cofactor that activates both RAD51 (P25454)- and DMC1 (P25453)-mediated homologous pairing during homologous recombination. Acts to stabilize the presynaptic filament, a right-handed helical nucleoprotein strand generated by RAD51 and DMC1 from single-stranded DNA derived from the nucleolytic processing of a primary lesion. The HOP2-MND1 complex synergizes with the filament to assemble the synaptic complex, and promotes DMC1-/RAD51-mediated strand exchange between the presynaptic filament and recombining double-stranded DNA to form a D-loop, acting with RAD54 (P32863), a nucleosome remodeler, to promote homologous pairing with the nucleosomal double-stranded DNA.

Gene Ontology: double-stranded DNA binding (GO:0003690); condensed nuclear chromosome (GO:0000794); homologous chromosome pairing at meiosis (GO:0007129); DNA recombinase auxiliary factor complex (GO:0120231); recombinase activator activity (GO:0120230); meiotic strand invasion involved in reciprocal meiotic recombinatio (GO:0010774)